Curated chemical-gene interactions, Comparative Toxicogenomics Database (part 69 of 110)
Organism: Homo sapiens

- [NOG protein co-treated with mercuric bromide co-treated with the compound co-treated with 4-(5-benzo(1,3)dioxol-5-yl-4-pyridin-2-yl-1H-imidazol-2-yl)benzamide] results in decreased expression of NR2F2 mRNA (PMID 27188386)
- [NOG protein co-treated with mercuric bromide co-treated with the compound co-treated with 4-(5-benzo(1,3)dioxol-5-yl-4-pyridin-2-yl-1H-imidazol-2-yl)benzamide] results in decreased expression of NRIP3 mRNA (PMID 27188386)
- [NOG protein co-treated with mercuric bromide co-treated with the compound co-treated with 4-(5-benzo(1,3)dioxol-5-yl-4-pyridin-2-yl-1H-imidazol-2-yl)benzamide] results in decreased expression of NRXN3 mRNA (PMID 27188386)
- [NOG protein co-treated with mercuric bromide co-treated with the compound co-treated with 4-(5-benzo(1,3)dioxol-5-yl-4-pyridin-2-yl-1H-imidazol-2-yl)benzamide] results in decreased expression of NSL1 mRNA (PMID 27188386)
- [NOG protein co-treated with mercuric bromide co-treated with the compound co-treated with 4-(5-benzo(1,3)dioxol-5-yl-4-pyridin-2-yl-1H-imidazol-2-yl)benzamide] results in decreased expression of OLFM3 mRNA (PMID 27188386)
- [NOG protein co-treated with mercuric bromide co-treated with the compound co-treated with 4-(5-benzo(1,3)dioxol-5-yl-4-pyridin-2-yl-1H-imidazol-2-yl)benzamide] results in decreased expression of OPLAH mRNA (PMID 27188386)
- [NOG protein co-treated with mercuric bromide co-treated with the compound co-treated with 4-(5-benzo(1,3)dioxol-5-yl-4-pyridin-2-yl-1H-imidazol-2-yl)benzamide] results in decreased expression of OSBPL6 mRNA (PMID 27188386)
- [NOG protein co-treated with mercuric bromide co-treated with the compound co-treated with 4-(5-benzo(1,3)dioxol-5-yl-4-pyridin-2-yl-1H-imidazol-2-yl)benzamide] results in decreased expression of PAMR1 mRNA (PMID 27188386)
- [NOG protein co-treated with mercuric bromide co-treated with the compound co-treated with 4-(5-benzo(1,3)dioxol-5-yl-4-pyridin-2-yl-1H-imidazol-2-yl)benzamide] results in decreased expression of PAPLN mRNA (PMID 27188386)
- [NOG protein co-treated with mercuric bromide co-treated with the compound co-treated with 4-(5-benzo(1,3)dioxol-5-yl-4-pyridin-2-yl-1H-imidazol-2-yl)benzamide] results in decreased expression of PAX6 mRNA (PMID 27188386)
- [NOG protein co-treated with mercuric bromide co-treated with the compound co-treated with 4-(5-benzo(1,3)dioxol-5-yl-4-pyridin-2-yl-1H-imidazol-2-yl)benzamide] results in decreased expression of PAXIP1-DT mRNA (PMID 27188386)
- [NOG protein co-treated with mercuric bromide co-treated with the compound co-treated with 4-(5-benzo(1,3)dioxol-5-yl-4-pyridin-2-yl-1H-imidazol-2-yl)benzamide] results in decreased expression of PCDH18 mRNA (PMID 27188386)
- [NOG protein co-treated with mercuric bromide co-treated with the compound co-treated with 4-(5-benzo(1,3)dioxol-5-yl-4-pyridin-2-yl-1H-imidazol-2-yl)benzamide] results in decreased expression of PCDH8 mRNA (PMID 27188386)
- [NOG protein co-treated with mercuric bromide co-treated with the compound co-treated with 4-(5-benzo(1,3)dioxol-5-yl-4-pyridin-2-yl-1H-imidazol-2-yl)benzamide] results in decreased expression of PCSK1 mRNA (PMID 27188386)
- [NOG protein co-treated with mercuric bromide co-treated with the compound co-treated with 4-(5-benzo(1,3)dioxol-5-yl-4-pyridin-2-yl-1H-imidazol-2-yl)benzamide] results in decreased expression of PCSK9 mRNA (PMID 27188386)
- [NOG protein co-treated with mercuric bromide co-treated with the compound co-treated with 4-(5-benzo(1,3)dioxol-5-yl-4-pyridin-2-yl-1H-imidazol-2-yl)benzamide] results in decreased expression of PDE10A mRNA (PMID 27188386)
- [NOG protein co-treated with mercuric bromide co-treated with the compound co-treated with 4-(5-benzo(1,3)dioxol-5-yl-4-pyridin-2-yl-1H-imidazol-2-yl)benzamide] results in decreased expression of PDK1 mRNA (PMID 27188386)
- [NOG protein co-treated with mercuric bromide co-treated with the compound co-treated with 4-(5-benzo(1,3)dioxol-5-yl-4-pyridin-2-yl-1H-imidazol-2-yl)benzamide] results in decreased expression of PEX13 mRNA (PMID 27188386)
- [NOG protein co-treated with mercuric bromide co-treated with the compound co-treated with 4-(5-benzo(1,3)dioxol-5-yl-4-pyridin-2-yl-1H-imidazol-2-yl)benzamide] results in decreased expression of PEX2 mRNA (PMID 27188386)
- [NOG protein co-treated with mercuric bromide co-treated with the compound co-treated with 4-(5-benzo(1,3)dioxol-5-yl-4-pyridin-2-yl-1H-imidazol-2-yl)benzamide] results in decreased expression of PGM5 mRNA (PMID 27188386)
- [NOG protein co-treated with mercuric bromide co-treated with the compound co-treated with 4-(5-benzo(1,3)dioxol-5-yl-4-pyridin-2-yl-1H-imidazol-2-yl)benzamide] results in decreased expression of PIERCE2 mRNA (PMID 27188386)
- [NOG protein co-treated with mercuric bromide co-treated with the compound co-treated with 4-(5-benzo(1,3)dioxol-5-yl-4-pyridin-2-yl-1H-imidazol-2-yl)benzamide] results in decreased expression of PIK3R5 mRNA (PMID 27188386)
- [NOG protein co-treated with mercuric bromide co-treated with the compound co-treated with 4-(5-benzo(1,3)dioxol-5-yl-4-pyridin-2-yl-1H-imidazol-2-yl)benzamide] results in decreased expression of PIP4K2A mRNA (PMID 27188386)
- [NOG protein co-treated with mercuric bromide co-treated with the compound co-treated with 4-(5-benzo(1,3)dioxol-5-yl-4-pyridin-2-yl-1H-imidazol-2-yl)benzamide] results in decreased expression of PKNOX2 mRNA (PMID 27188386)
- [NOG protein co-treated with mercuric bromide co-treated with the compound co-treated with 4-(5-benzo(1,3)dioxol-5-yl-4-pyridin-2-yl-1H-imidazol-2-yl)benzamide] results in decreased expression of PLXNC1 mRNA (PMID 27188386)
- [NOG protein co-treated with mercuric bromide co-treated with the compound co-treated with 4-(5-benzo(1,3)dioxol-5-yl-4-pyridin-2-yl-1H-imidazol-2-yl)benzamide] results in decreased expression of POU3F1 mRNA (PMID 27188386)
- [NOG protein co-treated with mercuric bromide co-treated with the compound co-treated with 4-(5-benzo(1,3)dioxol-5-yl-4-pyridin-2-yl-1H-imidazol-2-yl)benzamide] results in decreased expression of POU3F2 mRNA (PMID 27188386)
- [NOG protein co-treated with mercuric bromide co-treated with the compound co-treated with 4-(5-benzo(1,3)dioxol-5-yl-4-pyridin-2-yl-1H-imidazol-2-yl)benzamide] results in decreased expression of POU4F1 mRNA (PMID 27188386)
- [NOG protein co-treated with mercuric bromide co-treated with the compound co-treated with 4-(5-benzo(1,3)dioxol-5-yl-4-pyridin-2-yl-1H-imidazol-2-yl)benzamide] results in decreased expression of PPFIA4 mRNA (PMID 27188386)
- [NOG protein co-treated with mercuric bromide co-treated with the compound co-treated with 4-(5-benzo(1,3)dioxol-5-yl-4-pyridin-2-yl-1H-imidazol-2-yl)benzamide] results in decreased expression of PPIL2 mRNA (PMID 27188386)
- [NOG protein co-treated with mercuric bromide co-treated with the compound co-treated with 4-(5-benzo(1,3)dioxol-5-yl-4-pyridin-2-yl-1H-imidazol-2-yl)benzamide] results in decreased expression of PPP1R16A mRNA (PMID 27188386)
- [NOG protein co-treated with mercuric bromide co-treated with the compound co-treated with 4-(5-benzo(1,3)dioxol-5-yl-4-pyridin-2-yl-1H-imidazol-2-yl)benzamide] results in decreased expression of PPP1R17 mRNA (PMID 27188386)
- [NOG protein co-treated with mercuric bromide co-treated with the compound co-treated with 4-(5-benzo(1,3)dioxol-5-yl-4-pyridin-2-yl-1H-imidazol-2-yl)benzamide] results in decreased expression of PPP1R1A mRNA (PMID 27188386)
- [NOG protein co-treated with mercuric bromide co-treated with the compound co-treated with 4-(5-benzo(1,3)dioxol-5-yl-4-pyridin-2-yl-1H-imidazol-2-yl)benzamide] results in decreased expression of PPP2R2B mRNA (PMID 27188386)
- [NOG protein co-treated with mercuric bromide co-treated with the compound co-treated with 4-(5-benzo(1,3)dioxol-5-yl-4-pyridin-2-yl-1H-imidazol-2-yl)benzamide] results in decreased expression of PRIMA1 mRNA (PMID 27188386)
- [NOG protein co-treated with mercuric bromide co-treated with the compound co-treated with 4-(5-benzo(1,3)dioxol-5-yl-4-pyridin-2-yl-1H-imidazol-2-yl)benzamide] results in decreased expression of PRKCB mRNA (PMID 27188386)
- [NOG protein co-treated with mercuric bromide co-treated with the compound co-treated with 4-(5-benzo(1,3)dioxol-5-yl-4-pyridin-2-yl-1H-imidazol-2-yl)benzamide] results in decreased expression of PROK2 mRNA (PMID 27188386)
- [NOG protein co-treated with mercuric bromide co-treated with the compound co-treated with 4-(5-benzo(1,3)dioxol-5-yl-4-pyridin-2-yl-1H-imidazol-2-yl)benzamide] results in decreased expression of PRORSD1P mRNA (PMID 27188386)
- [NOG protein co-treated with mercuric bromide co-treated with the compound co-treated with 4-(5-benzo(1,3)dioxol-5-yl-4-pyridin-2-yl-1H-imidazol-2-yl)benzamide] results in decreased expression of PRSS23 mRNA (PMID 27188386)
- [NOG protein co-treated with mercuric bromide co-treated with the compound co-treated with 4-(5-benzo(1,3)dioxol-5-yl-4-pyridin-2-yl-1H-imidazol-2-yl)benzamide] results in decreased expression of PRUNE2 mRNA (PMID 27188386)
- [NOG protein co-treated with mercuric bromide co-treated with the compound co-treated with 4-(5-benzo(1,3)dioxol-5-yl-4-pyridin-2-yl-1H-imidazol-2-yl)benzamide] results in decreased expression of PSMB8 mRNA (PMID 27188386)
- [NOG protein co-treated with mercuric bromide co-treated with the compound co-treated with 4-(5-benzo(1,3)dioxol-5-yl-4-pyridin-2-yl-1H-imidazol-2-yl)benzamide] results in decreased expression of PTGS1 mRNA (PMID 27188386)
- [NOG protein co-treated with mercuric bromide co-treated with the compound co-treated with 4-(5-benzo(1,3)dioxol-5-yl-4-pyridin-2-yl-1H-imidazol-2-yl)benzamide] results in decreased expression of PTP4A3 mRNA (PMID 27188386)
- [NOG protein co-treated with mercuric bromide co-treated with the compound co-treated with 4-(5-benzo(1,3)dioxol-5-yl-4-pyridin-2-yl-1H-imidazol-2-yl)benzamide] results in decreased expression of PTX3 mRNA (PMID 27188386)
- [NOG protein co-treated with mercuric bromide co-treated with the compound co-treated with 4-(5-benzo(1,3)dioxol-5-yl-4-pyridin-2-yl-1H-imidazol-2-yl)benzamide] results in decreased expression of PYGM mRNA (PMID 27188386)
- [NOG protein co-treated with mercuric bromide co-treated with the compound co-treated with 4-(5-benzo(1,3)dioxol-5-yl-4-pyridin-2-yl-1H-imidazol-2-yl)benzamide] results in decreased expression of RAB33A mRNA (PMID 27188386)
- [NOG protein co-treated with mercuric bromide co-treated with the compound co-treated with 4-(5-benzo(1,3)dioxol-5-yl-4-pyridin-2-yl-1H-imidazol-2-yl)benzamide] results in decreased expression of RAI2 mRNA (PMID 27188386)
- [NOG protein co-treated with mercuric bromide co-treated with the compound co-treated with 4-(5-benzo(1,3)dioxol-5-yl-4-pyridin-2-yl-1H-imidazol-2-yl)benzamide] results in decreased expression of RBFOX3 mRNA (PMID 27188386)
- [NOG protein co-treated with mercuric bromide co-treated with the compound co-treated with 4-(5-benzo(1,3)dioxol-5-yl-4-pyridin-2-yl-1H-imidazol-2-yl)benzamide] results in decreased expression of RBP7 mRNA (PMID 27188386)
- [NOG protein co-treated with mercuric bromide co-treated with the compound co-treated with 4-(5-benzo(1,3)dioxol-5-yl-4-pyridin-2-yl-1H-imidazol-2-yl)benzamide] results in decreased expression of REEP6 mRNA (PMID 27188386)
- [NOG protein co-treated with mercuric bromide co-treated with the compound co-treated with 4-(5-benzo(1,3)dioxol-5-yl-4-pyridin-2-yl-1H-imidazol-2-yl)benzamide] results in decreased expression of REPS2 mRNA (PMID 27188386)
- [NOG protein co-treated with mercuric bromide co-treated with the compound co-treated with 4-(5-benzo(1,3)dioxol-5-yl-4-pyridin-2-yl-1H-imidazol-2-yl)benzamide] results in decreased expression of RET mRNA (PMID 27188386)
- [NOG protein co-treated with mercuric bromide co-treated with the compound co-treated with 4-(5-benzo(1,3)dioxol-5-yl-4-pyridin-2-yl-1H-imidazol-2-yl)benzamide] results in decreased expression of RFLNB mRNA (PMID 27188386)
- [NOG protein co-treated with mercuric bromide co-treated with the compound co-treated with 4-(5-benzo(1,3)dioxol-5-yl-4-pyridin-2-yl-1H-imidazol-2-yl)benzamide] results in decreased expression of RFX2 mRNA (PMID 27188386)
- [NOG protein co-treated with mercuric bromide co-treated with the compound co-treated with 4-(5-benzo(1,3)dioxol-5-yl-4-pyridin-2-yl-1H-imidazol-2-yl)benzamide] results in decreased expression of RFX4 mRNA (PMID 27188386)
- [NOG protein co-treated with mercuric bromide co-treated with the compound co-treated with 4-(5-benzo(1,3)dioxol-5-yl-4-pyridin-2-yl-1H-imidazol-2-yl)benzamide] results in decreased expression of RGMA mRNA (PMID 27188386)
- [NOG protein co-treated with mercuric bromide co-treated with the compound co-treated with 4-(5-benzo(1,3)dioxol-5-yl-4-pyridin-2-yl-1H-imidazol-2-yl)benzamide] results in decreased expression of RGMB mRNA (PMID 27188386)
- [NOG protein co-treated with mercuric bromide co-treated with the compound co-treated with 4-(5-benzo(1,3)dioxol-5-yl-4-pyridin-2-yl-1H-imidazol-2-yl)benzamide] results in decreased expression of RIPPLY3 mRNA (PMID 27188386)
- [NOG protein co-treated with mercuric bromide co-treated with the compound co-treated with 4-(5-benzo(1,3)dioxol-5-yl-4-pyridin-2-yl-1H-imidazol-2-yl)benzamide] results in decreased expression of RMST mRNA (PMID 27188386)
- [NOG protein co-treated with mercuric bromide co-treated with the compound co-treated with 4-(5-benzo(1,3)dioxol-5-yl-4-pyridin-2-yl-1H-imidazol-2-yl)benzamide] results in decreased expression of RNF125 mRNA (PMID 27188386)
- [NOG protein co-treated with mercuric bromide co-treated with the compound co-treated with 4-(5-benzo(1,3)dioxol-5-yl-4-pyridin-2-yl-1H-imidazol-2-yl)benzamide] results in decreased expression of RNF130 mRNA (PMID 27188386)
- [NOG protein co-treated with mercuric bromide co-treated with the compound co-treated with 4-(5-benzo(1,3)dioxol-5-yl-4-pyridin-2-yl-1H-imidazol-2-yl)benzamide] results in decreased expression of RNF32-DT mRNA (PMID 27188386)
- [NOG protein co-treated with mercuric bromide co-treated with the compound co-treated with 4-(5-benzo(1,3)dioxol-5-yl-4-pyridin-2-yl-1H-imidazol-2-yl)benzamide] results in decreased expression of ROBO3 mRNA (PMID 27188386)
- [NOG protein co-treated with mercuric bromide co-treated with the compound co-treated with 4-(5-benzo(1,3)dioxol-5-yl-4-pyridin-2-yl-1H-imidazol-2-yl)benzamide] results in decreased expression of RRAS mRNA (PMID 27188386)
- [NOG protein co-treated with mercuric bromide co-treated with the compound co-treated with 4-(5-benzo(1,3)dioxol-5-yl-4-pyridin-2-yl-1H-imidazol-2-yl)benzamide] results in decreased expression of RSKR mRNA (PMID 27188386)
- [NOG protein co-treated with mercuric bromide co-treated with the compound co-treated with 4-(5-benzo(1,3)dioxol-5-yl-4-pyridin-2-yl-1H-imidazol-2-yl)benzamide] results in decreased expression of RSPH9 mRNA (PMID 27188386)
- [NOG protein co-treated with mercuric bromide co-treated with the compound co-treated with 4-(5-benzo(1,3)dioxol-5-yl-4-pyridin-2-yl-1H-imidazol-2-yl)benzamide] results in decreased expression of RSPO2 mRNA (PMID 27188386)
- [NOG protein co-treated with mercuric bromide co-treated with the compound co-treated with 4-(5-benzo(1,3)dioxol-5-yl-4-pyridin-2-yl-1H-imidazol-2-yl)benzamide] results in decreased expression of RUNDC3B mRNA (PMID 27188386)
- [NOG protein co-treated with mercuric bromide co-treated with the compound co-treated with 4-(5-benzo(1,3)dioxol-5-yl-4-pyridin-2-yl-1H-imidazol-2-yl)benzamide] results in decreased expression of SALL3 mRNA (PMID 27188386)
- [NOG protein co-treated with mercuric bromide co-treated with the compound co-treated with 4-(5-benzo(1,3)dioxol-5-yl-4-pyridin-2-yl-1H-imidazol-2-yl)benzamide] results in decreased expression of SAMD13 mRNA (PMID 27188386)
- [NOG protein co-treated with mercuric bromide co-treated with the compound co-treated with 4-(5-benzo(1,3)dioxol-5-yl-4-pyridin-2-yl-1H-imidazol-2-yl)benzamide] results in decreased expression of SAMHD1 mRNA (PMID 27188386)
- [NOG protein co-treated with mercuric bromide co-treated with the compound co-treated with 4-(5-benzo(1,3)dioxol-5-yl-4-pyridin-2-yl-1H-imidazol-2-yl)benzamide] results in decreased expression of SATB2 mRNA (PMID 27188386)
- [NOG protein co-treated with mercuric bromide co-treated with the compound co-treated with 4-(5-benzo(1,3)dioxol-5-yl-4-pyridin-2-yl-1H-imidazol-2-yl)benzamide] results in decreased expression of SCUBE2 mRNA (PMID 27188386)
- [NOG protein co-treated with mercuric bromide co-treated with the compound co-treated with 4-(5-benzo(1,3)dioxol-5-yl-4-pyridin-2-yl-1H-imidazol-2-yl)benzamide] results in decreased expression of SEC24B-AS1 mRNA (PMID 27188386)
- [NOG protein co-treated with mercuric bromide co-treated with the compound co-treated with 4-(5-benzo(1,3)dioxol-5-yl-4-pyridin-2-yl-1H-imidazol-2-yl)benzamide] results in decreased expression of SELENOM mRNA (PMID 27188386)
- [NOG protein co-treated with mercuric bromide co-treated with the compound co-treated with 4-(5-benzo(1,3)dioxol-5-yl-4-pyridin-2-yl-1H-imidazol-2-yl)benzamide] results in decreased expression of SELENOW mRNA (PMID 27188386)
- [NOG protein co-treated with mercuric bromide co-treated with the compound co-treated with 4-(5-benzo(1,3)dioxol-5-yl-4-pyridin-2-yl-1H-imidazol-2-yl)benzamide] results in decreased expression of SERPINB1 mRNA (PMID 27188386)
- [NOG protein co-treated with mercuric bromide co-treated with the compound co-treated with 4-(5-benzo(1,3)dioxol-5-yl-4-pyridin-2-yl-1H-imidazol-2-yl)benzamide] results in decreased expression of SEZ6 mRNA (PMID 27188386)
- [NOG protein co-treated with mercuric bromide co-treated with the compound co-treated with 4-(5-benzo(1,3)dioxol-5-yl-4-pyridin-2-yl-1H-imidazol-2-yl)benzamide] results in decreased expression of SFRP1 mRNA (PMID 27188386)
- [NOG protein co-treated with mercuric bromide co-treated with the compound co-treated with 4-(5-benzo(1,3)dioxol-5-yl-4-pyridin-2-yl-1H-imidazol-2-yl)benzamide] results in decreased expression of SHC3 mRNA (PMID 27188386)
- [NOG protein co-treated with mercuric bromide co-treated with the compound co-treated with 4-(5-benzo(1,3)dioxol-5-yl-4-pyridin-2-yl-1H-imidazol-2-yl)benzamide] results in decreased expression of SHISA6 mRNA (PMID 27188386)
- [NOG protein co-treated with mercuric bromide co-treated with the compound co-treated with 4-(5-benzo(1,3)dioxol-5-yl-4-pyridin-2-yl-1H-imidazol-2-yl)benzamide] results in decreased expression of SHISAL1 mRNA (PMID 27188386)
- [NOG protein co-treated with mercuric bromide co-treated with the compound co-treated with 4-(5-benzo(1,3)dioxol-5-yl-4-pyridin-2-yl-1H-imidazol-2-yl)benzamide] results in decreased expression of SIX3 mRNA (PMID 27188386)
- [NOG protein co-treated with mercuric bromide co-treated with the compound co-treated with 4-(5-benzo(1,3)dioxol-5-yl-4-pyridin-2-yl-1H-imidazol-2-yl)benzamide] results in decreased expression of SIX5 mRNA (PMID 27188386)
- [NOG protein co-treated with mercuric bromide co-treated with the compound co-treated with 4-(5-benzo(1,3)dioxol-5-yl-4-pyridin-2-yl-1H-imidazol-2-yl)benzamide] results in decreased expression of SKIDA1 mRNA (PMID 27188386)
- [NOG protein co-treated with mercuric bromide co-treated with the compound co-treated with 4-(5-benzo(1,3)dioxol-5-yl-4-pyridin-2-yl-1H-imidazol-2-yl)benzamide] results in decreased expression of SLC16A3 mRNA (PMID 27188386)
- [NOG protein co-treated with mercuric bromide co-treated with the compound co-treated with 4-(5-benzo(1,3)dioxol-5-yl-4-pyridin-2-yl-1H-imidazol-2-yl)benzamide] results in decreased expression of SLC18A2 mRNA (PMID 27188386)
- [NOG protein co-treated with mercuric bromide co-treated with the compound co-treated with 4-(5-benzo(1,3)dioxol-5-yl-4-pyridin-2-yl-1H-imidazol-2-yl)benzamide] results in decreased expression of SLC1A2 mRNA (PMID 27188386)
- [NOG protein co-treated with mercuric bromide co-treated with the compound co-treated with 4-(5-benzo(1,3)dioxol-5-yl-4-pyridin-2-yl-1H-imidazol-2-yl)benzamide] results in decreased expression of SLC25A21-AS1 mRNA (PMID 27188386)
- [NOG protein co-treated with mercuric bromide co-treated with the compound co-treated with 4-(5-benzo(1,3)dioxol-5-yl-4-pyridin-2-yl-1H-imidazol-2-yl)benzamide] results in decreased expression of SLC25A53 mRNA (PMID 27188386)
- [NOG protein co-treated with mercuric bromide co-treated with the compound co-treated with 4-(5-benzo(1,3)dioxol-5-yl-4-pyridin-2-yl-1H-imidazol-2-yl)benzamide] results in decreased expression of SLC6A15 mRNA (PMID 27188386)
- [NOG protein co-treated with mercuric bromide co-treated with the compound co-treated with 4-(5-benzo(1,3)dioxol-5-yl-4-pyridin-2-yl-1H-imidazol-2-yl)benzamide] results in decreased expression of SLC6A8 mRNA (PMID 27188386)
- [NOG protein co-treated with mercuric bromide co-treated with the compound co-treated with 4-(5-benzo(1,3)dioxol-5-yl-4-pyridin-2-yl-1H-imidazol-2-yl)benzamide] results in decreased expression of SMKR1 mRNA (PMID 27188386)
- [NOG protein co-treated with mercuric bromide co-treated with the compound co-treated with 4-(5-benzo(1,3)dioxol-5-yl-4-pyridin-2-yl-1H-imidazol-2-yl)benzamide] results in decreased expression of SMOC1 mRNA (PMID 27188386)
- [NOG protein co-treated with mercuric bromide co-treated with the compound co-treated with 4-(5-benzo(1,3)dioxol-5-yl-4-pyridin-2-yl-1H-imidazol-2-yl)benzamide] results in decreased expression of SNAP91 mRNA (PMID 27188386)
- [NOG protein co-treated with mercuric bromide co-treated with the compound co-treated with 4-(5-benzo(1,3)dioxol-5-yl-4-pyridin-2-yl-1H-imidazol-2-yl)benzamide] results in decreased expression of SNCAIP mRNA (PMID 27188386)
- [NOG protein co-treated with mercuric bromide co-treated with the compound co-treated with 4-(5-benzo(1,3)dioxol-5-yl-4-pyridin-2-yl-1H-imidazol-2-yl)benzamide] results in decreased expression of SNCA mRNA (PMID 27188386)
- [NOG protein co-treated with mercuric bromide co-treated with the compound co-treated with 4-(5-benzo(1,3)dioxol-5-yl-4-pyridin-2-yl-1H-imidazol-2-yl)benzamide] results in decreased expression of SOBP mRNA (PMID 27188386)
- [NOG protein co-treated with mercuric bromide co-treated with the compound co-treated with 4-(5-benzo(1,3)dioxol-5-yl-4-pyridin-2-yl-1H-imidazol-2-yl)benzamide] results in decreased expression of SORCS1 mRNA (PMID 27188386)
- [NOG protein co-treated with mercuric bromide co-treated with the compound co-treated with 4-(5-benzo(1,3)dioxol-5-yl-4-pyridin-2-yl-1H-imidazol-2-yl)benzamide] results in decreased expression of SOX1 mRNA (PMID 27188386)
- [NOG protein co-treated with mercuric bromide co-treated with the compound co-treated with 4-(5-benzo(1,3)dioxol-5-yl-4-pyridin-2-yl-1H-imidazol-2-yl)benzamide] results in decreased expression of SOX2 mRNA (PMID 27188386)
- [NOG protein co-treated with mercuric bromide co-treated with the compound co-treated with 4-(5-benzo(1,3)dioxol-5-yl-4-pyridin-2-yl-1H-imidazol-2-yl)benzamide] results in decreased expression of SOX2-OT mRNA (PMID 27188386)
- [NOG protein co-treated with mercuric bromide co-treated with the compound co-treated with 4-(5-benzo(1,3)dioxol-5-yl-4-pyridin-2-yl-1H-imidazol-2-yl)benzamide] results in decreased expression of SOX6 mRNA (PMID 27188386)
- [NOG protein co-treated with mercuric bromide co-treated with the compound co-treated with 4-(5-benzo(1,3)dioxol-5-yl-4-pyridin-2-yl-1H-imidazol-2-yl)benzamide] results in decreased expression of SP5 mRNA (PMID 27188386)
- [NOG protein co-treated with mercuric bromide co-treated with the compound co-treated with 4-(5-benzo(1,3)dioxol-5-yl-4-pyridin-2-yl-1H-imidazol-2-yl)benzamide] results in decreased expression of SPAG4 mRNA (PMID 27188386)
- [NOG protein co-treated with mercuric bromide co-treated with the compound co-treated with 4-(5-benzo(1,3)dioxol-5-yl-4-pyridin-2-yl-1H-imidazol-2-yl)benzamide] results in decreased expression of SPAG6 mRNA (PMID 27188386)
- [NOG protein co-treated with mercuric bromide co-treated with the compound co-treated with 4-(5-benzo(1,3)dioxol-5-yl-4-pyridin-2-yl-1H-imidazol-2-yl)benzamide] results in decreased expression of SPON1 mRNA (PMID 27188386)
- [NOG protein co-treated with mercuric bromide co-treated with the compound co-treated with 4-(5-benzo(1,3)dioxol-5-yl-4-pyridin-2-yl-1H-imidazol-2-yl)benzamide] results in decreased expression of SQLE mRNA (PMID 27188386)
- [NOG protein co-treated with mercuric bromide co-treated with the compound co-treated with 4-(5-benzo(1,3)dioxol-5-yl-4-pyridin-2-yl-1H-imidazol-2-yl)benzamide] results in decreased expression of SRCIN1 mRNA (PMID 27188386)
- [NOG protein co-treated with mercuric bromide co-treated with the compound co-treated with 4-(5-benzo(1,3)dioxol-5-yl-4-pyridin-2-yl-1H-imidazol-2-yl)benzamide] results in decreased expression of ST6GAL2 mRNA (PMID 27188386)
- [NOG protein co-treated with mercuric bromide co-treated with the compound co-treated with 4-(5-benzo(1,3)dioxol-5-yl-4-pyridin-2-yl-1H-imidazol-2-yl)benzamide] results in decreased expression of STK32A mRNA (PMID 27188386)
- [NOG protein co-treated with mercuric bromide co-treated with the compound co-treated with 4-(5-benzo(1,3)dioxol-5-yl-4-pyridin-2-yl-1H-imidazol-2-yl)benzamide] results in decreased expression of STOX1 mRNA (PMID 27188386)
- [NOG protein co-treated with mercuric bromide co-treated with the compound co-treated with 4-(5-benzo(1,3)dioxol-5-yl-4-pyridin-2-yl-1H-imidazol-2-yl)benzamide] results in decreased expression of SULF1 mRNA (PMID 27188386)
- [NOG protein co-treated with mercuric bromide co-treated with the compound co-treated with 4-(5-benzo(1,3)dioxol-5-yl-4-pyridin-2-yl-1H-imidazol-2-yl)benzamide] results in decreased expression of SYNGR3 mRNA (PMID 27188386)
- [NOG protein co-treated with mercuric bromide co-treated with the compound co-treated with 4-(5-benzo(1,3)dioxol-5-yl-4-pyridin-2-yl-1H-imidazol-2-yl)benzamide] results in decreased expression of SYT9 mRNA (PMID 27188386)
- [NOG protein co-treated with mercuric bromide co-treated with the compound co-treated with 4-(5-benzo(1,3)dioxol-5-yl-4-pyridin-2-yl-1H-imidazol-2-yl)benzamide] results in decreased expression of TAPT1-AS1 mRNA (PMID 27188386)
- [NOG protein co-treated with mercuric bromide co-treated with the compound co-treated with 4-(5-benzo(1,3)dioxol-5-yl-4-pyridin-2-yl-1H-imidazol-2-yl)benzamide] results in decreased expression of TCEAL2 mRNA (PMID 27188386)
- [NOG protein co-treated with mercuric bromide co-treated with the compound co-treated with 4-(5-benzo(1,3)dioxol-5-yl-4-pyridin-2-yl-1H-imidazol-2-yl)benzamide] results in decreased expression of TEKT2 mRNA (PMID 27188386)
- [NOG protein co-treated with mercuric bromide co-treated with the compound co-treated with 4-(5-benzo(1,3)dioxol-5-yl-4-pyridin-2-yl-1H-imidazol-2-yl)benzamide] results in decreased expression of TIGD7 mRNA (PMID 27188386)
- [NOG protein co-treated with mercuric bromide co-treated with the compound co-treated with 4-(5-benzo(1,3)dioxol-5-yl-4-pyridin-2-yl-1H-imidazol-2-yl)benzamide] results in decreased expression of TINCR mRNA (PMID 27188386)
- [NOG protein co-treated with mercuric bromide co-treated with the compound co-treated with 4-(5-benzo(1,3)dioxol-5-yl-4-pyridin-2-yl-1H-imidazol-2-yl)benzamide] results in decreased expression of TMEM132D mRNA (PMID 27188386)
- [NOG protein co-treated with mercuric bromide co-treated with the compound co-treated with 4-(5-benzo(1,3)dioxol-5-yl-4-pyridin-2-yl-1H-imidazol-2-yl)benzamide] results in decreased expression of TMEM132E mRNA (PMID 27188386)
- [NOG protein co-treated with mercuric bromide co-treated with the compound co-treated with 4-(5-benzo(1,3)dioxol-5-yl-4-pyridin-2-yl-1H-imidazol-2-yl)benzamide] results in decreased expression of TMEM150C mRNA (PMID 27188386)
- [NOG protein co-treated with mercuric bromide co-treated with the compound co-treated with 4-(5-benzo(1,3)dioxol-5-yl-4-pyridin-2-yl-1H-imidazol-2-yl)benzamide] results in decreased expression of TMEM163 mRNA (PMID 27188386)
- [NOG protein co-treated with mercuric bromide co-treated with the compound co-treated with 4-(5-benzo(1,3)dioxol-5-yl-4-pyridin-2-yl-1H-imidazol-2-yl)benzamide] results in decreased expression of TMEM231 mRNA (PMID 27188386)
- [NOG protein co-treated with mercuric bromide co-treated with the compound co-treated with 4-(5-benzo(1,3)dioxol-5-yl-4-pyridin-2-yl-1H-imidazol-2-yl)benzamide] results in decreased expression of TMEM74 mRNA (PMID 27188386)
- [NOG protein co-treated with mercuric bromide co-treated with the compound co-treated with 4-(5-benzo(1,3)dioxol-5-yl-4-pyridin-2-yl-1H-imidazol-2-yl)benzamide] results in decreased expression of TMTC4 mRNA (PMID 27188386)
- [NOG protein co-treated with mercuric bromide co-treated with the compound co-treated with 4-(5-benzo(1,3)dioxol-5-yl-4-pyridin-2-yl-1H-imidazol-2-yl)benzamide] results in decreased expression of TNFRSF19 mRNA (PMID 27188386)
- [NOG protein co-treated with mercuric bromide co-treated with the compound co-treated with 4-(5-benzo(1,3)dioxol-5-yl-4-pyridin-2-yl-1H-imidazol-2-yl)benzamide] results in decreased expression of TOB1-AS1 mRNA (PMID 27188386)
- [NOG protein co-treated with mercuric bromide co-treated with the compound co-treated with 4-(5-benzo(1,3)dioxol-5-yl-4-pyridin-2-yl-1H-imidazol-2-yl)benzamide] results in decreased expression of TPBG mRNA (PMID 27188386)
- [NOG protein co-treated with mercuric bromide co-treated with the compound co-treated with 4-(5-benzo(1,3)dioxol-5-yl-4-pyridin-2-yl-1H-imidazol-2-yl)benzamide] results in decreased expression of TRAPPC6A mRNA (PMID 27188386)
- [NOG protein co-treated with mercuric bromide co-treated with the compound co-treated with 4-(5-benzo(1,3)dioxol-5-yl-4-pyridin-2-yl-1H-imidazol-2-yl)benzamide] results in decreased expression of TRIM2 mRNA (PMID 27188386)

Compound: dorsomorphin (MeSH C516138)
